Relations of Homo sapiens INO80E in PhosphoSitePlus, through Pathway Commons

INO80E has its phosphorylation controlled by CDK2 [PMID 18847512, 21712546, 23749302, 24719451, 25159151, 25850435 and 1 more].